MNXR103601: RE2067

Reaction: Prostaglandin PGE2 1-glyceryl ester + H2O = H(+) + prostaglandin E2 + glycerol
Mass and charge balanced.
Compounds:
- Prostaglandin PGE2 1-glyceryl ester (MNXM1363964; biggM:CE5726), C23H38O7, charge 0, SMILES CCCCC[C@H](O)/C=C\[C@H]1[C@@H](O)CC(=O)[C@@H]1C/C=C\CCCC(=O)OC[C@H](O)CO
- H2O (WATER; mnx:WATER), H2O, charge 0, SMILES [H]O[H]
- H(+) (MNXM1; mnx:PROTON), H, charge 1, SMILES [H+]
- prostaglandin E2 (MNXM661; chebi:606564), C20H31O5, charge -1, SMILES CCCCC[C@H](O)/C=C/[C@H]1[C@H](O)CC(=O)[C@@H]1C/C=C\CCCC(=O)[O-]
- glycerol (MNXM89612; chebi:17754), C3H8O3, charge 0, SMILES OCC(O)CO

The same reaction in each source database:
- BiGG RE2067C (RE2067): Glycerol + H+ + Prostaglandin E2 = H2O H2O + Prostaglandin PGE2 1-glyceryl ester
